Curated chemical-gene interactions, Comparative Toxicogenomics Database
Organism: Sus scrofa

Interactions in context:
- 2-aminoacetophenone inhibits the reaction [CYP2A19 protein results in increased hydroxylation of the compound] (PMID 30599194)
- 2-aminoacetophenone inhibits the reaction [[CYP2A19 protein results in increased hydroxylation of the compound] which results in increased chemical synthesis of 7-hydroxycoumarin] (PMID 30599194)
- CYP2A19 protein results in increased hydroxylation of the compound (PMID 30599194)
- [CYP2A19 protein results in increased hydroxylation of the compound] which results in increased chemical synthesis of 7-hydroxycoumarin (PMID 30599194)
- Skatole inhibits the reaction [CYP2A19 protein results in increased hydroxylation of the compound] (PMID 30599194)
- Skatole inhibits the reaction [[CYP2A19 protein results in increased hydroxylation of the compound] which results in increased chemical synthesis of 7-hydroxycoumarin] (PMID 30599194)

Compound: coumarin (MeSH C030123)
